Caption: Proposed theoretical schematic of active mechanistic processes regulating the reciprocal nature between NREM sleep and wake with respect to Aβ burden. During wake (orange box), glymphatic Aβ clearance is low, neurometabolic and neuronal spiking activity is high, , and oxidative stress is high, fostering higher Aβ burden (red box), , , . Aβ, in turn, promotes greater oxidative stress, neuronal hyperexcitability, and reduces glymphatic clearance through processes including cerebral amyloid angiopathy and, presumably, NREM sleep disturbance, . Thus, a facilitatory process is created where Aβ may promote its own accumulation. During NREM sleep (blue box), glymphatic Aβ clearance is high, neurometabolic rate is low,, and active cellular processes promote cellular restitution that reduces oxidative damage. This balances both Aβ accumulation and the negative consequences of Aβ accumulation under conditions of healthy sleep. However, under pathological conditions, Aβ burden may actively disrupt NREM sleep, . This disruption, alongside reduced Aβ clearance due to cerebral amyloid angiopathy, theoretically creates an environment whereby NREM sleep can no longer successfully suppress Aβ accumulation. This once again exacerbates the vicious cycle, triggering greater Aβ aggregation and accelerating AD pathophysiological progression. Abbreviations: Aβ, amyloid-β protein; and NREM SWS, non-rapid-eye-movement slow wave sleep.
Paper: Sleep: A novel mechanistic pathway, biomarker, and treatment target in the pathology of Alzheimer's disease?. Bryce A. Mander, et al. Trends Neurosci. ;39(8):552-566. PMC4967375, F2
Pathway figure: Proposed theoretical schematic of active mechanistic processes regulating the reciprocal nature between NREM sleep and wake with respect to AB burden
